Reaction: H2O + 2-Aminobenzoyl-QQIIFQQPQQ-3-nitrotyrosine-D <-> QPQQ-3-nitrotyrosine-D + 2-Aminobenzoyl-QQIIFQ (SABIO-RK)

Hordeum vulgare: Cysteine endopeptidases (EC 3.4.22). Source: Substrate specificity of barley cysteine endoproteases EP-A and EP-B (PMID 9576795).
  - 2-Aminobenzoyl-QQIIFQQPQQ-3-nitrotyrosine-D + H2O => 2-Aminobenzoyl-QQIIFQ + QPQQ-3-nitrotyrosine-D